Kinetic measurements of one enzymatic reaction
Homo sapiens: tripeptidyl-peptidase I (EC 3.4.14.9), TPP1 (O14773). Source: Ser475, Glu272, Asp276, Asp327, and Asp360 are involved in catalytic activity of human tripeptidyl-peptidase I (PMID 15733845).
  - forward direction; rate law Michaelis-Menten; recombinant; pH 5, 37 °C; Km(Ala-Ala-Phe-7-Amino-4-methylcoumarin) 9.8e-05 M, kcat 41.66 s^-1, kcat/Km(Ala-Ala-Phe-7-Amino-4-methylcoumarin) 4.251e+05 M^-1 s^-1
  - forward direction
Thermococcus kodakaraensis: signal peptidase I (EC 3.4.21.89), TK1164 (Q5JE91). Source: Identification of the amino acid residues essential for proteolytic activity in an archaeal signal peptide peptidase (PMID 16484219).
  - forward direction; rate law Substrate inhibition; recombinant; pH 10, 60 °C; kcat 16 s^-1, Ki(Ala-Ala-Phe-7-Amino-4-methylcoumarin) 0.000587 M, Km(Ala-Ala-Phe-7-Amino-4-methylcoumarin) 0.000325 ± 3.6e-05 M, concentration(unknown compound) 0.0001 mg/ml, concentration(Ala-Ala-Phe-7-Amino-4-methylcoumarin) 0 to 0.001 M, kcat/Km(Ala-Ala-Phe-7-Amino-4-methylcoumarin) 4.9e+04 M^-1 s^-1, Vmax 0.5183 ± 0.04 mol s^-1 g^-1
  - forward direction

Reaction: H2O + Ala-Ala-Phe-7-Amino-4-methylcoumarin <-> Ala-Ala-Phe + 7-Amino-4-methylcoumarin (SABIO-RK)
MetaNetX Reaction: MNXR132993